A compound

Properties
* Formula: C10H17OSR

Reactions
* Decanoyl-[acp] + 2 Reduced ferredoxin + Oxygen + 2 H+ <=> this compound + 2 Oxidized ferredoxin + 2 H2O (R12716, EC 1.14.19.78)
* this compound + 2 Reduced ferredoxin + Oxygen + 2 H+ <=> Dec-9-ynoyl-[acyl-carrier protein] + 2 Oxidized ferredoxin + 2 H2O (R12717, EC 1.14.19.78)

Name of this compound: Dec-9-enoyl-[acyl-carrier protein]
KEGG compound C22343

Comment
* Generic compound in reaction hierarchy

Cross-references
* PubChem: 497619703
